MNXR200251: reaction in the MetaNetX namespace

Reaction: malonyl-CoA + [CorI NRPS/PKS] intermediate II + 2 H(+) + NADPH = CO2 + [CorI NRPS/PKS] intermediate III + NADP(+) + CoA + H2O
Mass and charge balanced.
Compounds:
- malonyl-CoA (MNXM1106093; chebi:57384), C24H33N7O19P3S, charge -5, SMILES CC(C)(COP(=O)([O-])OP(=O)([O-])OC[C@H]1O[C@@H](N2C=NC3=C2N=CN=C3N)[C@H](O)[C@@H]1OP(=O)([O-])[O-])[C@@H](O)C(=O)NCCC(=O)NCCSC(=O)CC(=O)[O-]
- [CorI NRPS/PKS] intermediate II (MNXM1562990; metacycM:Methyl-Carboxyl-Glycyl-CorI), C18H30N4O11PS*2, charge -1, SMILES [*]N[C@@H](COP(=O)([O-])OCC(C)(C)[C@@H](O)C(=O)NCCC(=O)NCCSC(=O)CNC(=O)OC)C([*])=O
- H(+) (MNXM1; mnx:PROTON), H, charge 1, SMILES [H+]
- NADPH (MNXM738702; chebi:57783), C21H26N7O17P3, charge -4, SMILES NC(=O)C1=CN([C@@H]2O[C@H](COP(=O)([O-])OP(=O)([O-])OC[C@H]3O[C@@H](N4C=NC5=C4N=CN=C5N)[C@H](OP(=O)([O-])[O-])[C@@H]3O)[C@@H](O)[C@H]2O)C=CC1
- CO2 (MNXM13; chebi:16526), CO2, charge 0, SMILES O=C=O
- [CorI NRPS/PKS] intermediate III (MNXM1562802; metacycM:CorI-final-product), C20H32N4O11PS*2, charge -1, SMILES [*]N[C@@H](COP(=O)([O-])OCC(C)(C)[C@@H](O)C(=O)NCCC(=O)NCCSC(=O)/C=C/CNC(=O)OC)C([*])=O
- NADP(+) (MNXM5; chebi:58349), C21H25N7O17P3, charge -3, SMILES NC(=O)C1=CC=C[N+]([C@@H]2O[C@H](COP(=O)([O-])OP(=O)([O-])OC[C@H]3O[C@@H](N4C=NC5=C4N=CN=C5N)[C@H](OP(=O)([O-])[O-])[C@@H]3O)[C@@H](O)[C@H]2O)=C1
- CoA (MNXM727276; chebi:57287), C21H32N7O16P3S, charge -4, SMILES CC(C)(COP(=O)([O-])OP(=O)([O-])OC[C@H]1O[C@@H](N2C=NC3=C2N=CN=C3N)[C@H](O)[C@@H]1OP(=O)([O-])[O-])[C@@H](O)C(=O)NCCC(=O)NCCS
- H2O (WATER; mnx:WATER), H2O, charge 0, SMILES [H]O[H]

The same reaction in each source database:
- MetaCyc RXN-23745: malonyl-CoA + [CorI NRPS/PKS] intermediate II + NADPH + 2 H+ => [CorI NRPS/PKS] intermediate III + coenzyme A + CO2 + H2O + NADP+
